aguR regulon
Pseudomonas aeruginosa PAO1, Abasy Atlas

Regulator gene: PA0294, transcriptional regulator AguR

Repressed targets (2):
- aguB (PA0293), N-carbamoylputrescine amidohydrolase: strong evidence
- aguA (PA0292), agmatine deiminase: strong evidence
